Transcription factor: FREM1 (FRAS1 related extracellular matrix 1)
Species: Homo sapiens
Database: OmniPath curated transcription factor targets

Targets, with the resources that list them (1):
- NPNT (nephronectin): SIGNOR; PMID 22613833
